Reaction: undecaprenyl diphosphate + H2O = 3 H(+) + Undecaprenyl phosphate + phosphate
Mass and charge balanced.
Compounds:
- undecaprenyl diphosphate (MNXM1364680; chebi:53042), C55H92O7P2, charge 0, SMILES CC(C)=CCCC(C)=CCCC(C)=CCCC(C)=CCCC(C)=CCCC(C)=CCCC(C)=CCCC(C)=CCCC(C)=CCCC(C)=CCCC(C)=CCOP(=O)(O)OP(=O)(O)O
- H2O (WATER; mnx:WATER), H2O, charge 0, SMILES [H]O[H]
- H(+) (MNXM1; mnx:PROTON), H, charge 1, SMILES [H+]
- Undecaprenyl phosphate (MNXM733031; biggM:udcpp), C55H90O4P, charge -1, SMILES CC(C)=CCCC(C)=CCCC(C)=CCCC(C)=CCCC(C)=CCCC(C)=CCCC(C)=CCCC(C)=CCCC(C)=CCCC(C)=CCCC(C)=CCOP(=O)([O-])O
- phosphate (MNXM9; chebi:43474), HO4P, charge -2, SMILES [H]OP(=O)([O-])[O-]

The same reaction in each source database:
- BiGG: H+ + Phosphate + Undecaprenyl phosphate = H2O H2O + Undecaprenyl diphosphate

Names: Undecaprenyl-diphosphatase; Undecaprenyl-diphosphatase (periplasm)

Source identifiers: BiGG UDCPDP, BiGG UDCPDPex, BiGG UDCPDPpp
MetaNetX MNXR146667
